Models showing parallel visuomotor pathways for negative phototaxis (top) and light dimming response (bottom)
Parallel visual circuitry in a basal chordate. Matthew J Kourakis, et al. eLife. 2019;8:e44753. PMC6499539, F9

Neurotransmitters in parentheses are thought to play a lesser role in the proposed pathway. Abbreviations: PR-II, photoreceptor group II; PR-I, photoreceptor group I; pr-AMG RN, photoreceptor ascending motor ganglion relay neuron; prRN, photoreceptor relay neuron; MGIN, motor ganglion interneuron; MN, motor neuron; Glu, glutamate; GB, GABA; ACh, acetylcholine. Cell types are color coded according to .
